Organism: Clostridium botulinum (strain Okra / Type B1)

Member: N-acetylmuramic acid 6-phosphate etherase, gene murQ (CLD_3192), UniProt B1IK79, EC 4.2.1.126
  N-acetyl-D-muramate 6-phosphate + H2O = N-acetyl-D-glucosamine 6-phosphate + (R)-lactate [RHEA:26410]
  Function: Specifically catalyzes the cleavage of the D-lactyl ether substituent of MurNAc 6-phosphate, producing GlcNAc 6-phosphate and D-lactate.
  Evidence for the pathway: by sequence model

Pathway: N-acetylmuramate degradation (amino-sugar metabolism) in Clostridium botulinum (strain Okra / Type B1).
